MNXR146469: presqualene-diphosphate diphosphate-lyase (reducing, squalene-forming)

Reaction: diphosphate + squalene + 2 H(+) + NADP(+) = Presqualene diphosphate + NADPH
Mass and charge balanced.
Compounds:
- diphosphate (MNXM11; chebi:33019), HO7P2, charge -3, SMILES [H]OP(=O)([O-])OP(=O)([O-])[O-]
- squalene (MNXM1363956; chebi:15440), C30H50, charge 0, SMILES CC(C)=CCC/C(C)=C/CC/C(C)=C/CC/C=C(\C)CC/C=C(\C)CCC=C(C)C
- H(+) (MNXM1; mnx:PROTON), H, charge 1, SMILES [H+]
- NADP(+) (MNXM5; chebi:58349), C21H25N7O17P3, charge -3, SMILES NC(=O)C1=CC=C[N+]([C@@H]2O[C@H](COP(=O)([O-])OP(=O)([O-])OC[C@H]3O[C@@H](N4C=NC5=C4N=CN=C5N)[C@H](OP(=O)([O-])[O-])[C@@H]3O)[C@@H](O)[C@H]2O)=C1
- Presqualene diphosphate (MNXM738582; keggC:C03428), C30H52O7P2, charge 0, SMILES CC(C)=CCC/C(C)=C/CC/C(C)=C/[C@@H]1[C@@H](COP(=O)(O)OP(=O)(O)O)[C@]1(C)CC/C=C(\C)CCC=C(C)C
- NADPH (MNXM738702; chebi:57783), C21H26N7O17P3, charge -4, SMILES NC(=O)C1=CN([C@@H]2O[C@H](COP(=O)([O-])OP(=O)([O-])OC[C@H]3O[C@@H](N4C=NC5=C4N=CN=C5N)[C@H](OP(=O)([O-])[O-])[C@@H]3O)[C@@H](O)[C@H]2O)C=CC1
EC numbers: 1.3.1.96 (Botryococcus squalene synthase); 2.5.1.21 (squalene synthase)

The same reaction in each source database:
- KEGG R02872 (presqualene-diphosphate diphosphate-lyase (reducing, squalene-forming)): Presqualene diphosphate + NADPH + H+ <=> Diphosphate + Squalene + NADP+
